Diagram illustrates the mechanisms of insulin resistance
Mitophagy in Hepatic Insulin Resistance: Therapeutic Potential and Concerns. Zuqing Su, et al. Front Pharmacol. 2019;10:1193. PMC6795753, Figure 1

Diagram illustrates the mechanisms of insulin resistance. Normally, after a meal, pancreatic β cells secrete insulin in response to meal-induced increase in blood glucose. First, insulin promotes muscle tissue to assimilate blood glucose and convert it into muscle glycogen and protein. Additionally, insulin also promotes hepatocytes to absorb blood glucose and converts it into liver glycogen. Meanwhile, insulin can inhibit glycogenolysis and gluconeogenesis to reduce postprandial blood glucose in liver tissues. Moreover, insulin can stimulate adipose cells to assimilate blood glucose and convert it into fat. Under starvation conditions, the secretion of insulin will be inhibited, and the hypoglycemic activity of insulin on liver, muscle, and adipose is also suppressed. Under insulin-resistant conditions, lipolysis is promoted in adipose tissue, thereby releasing excess fatty acids into the blood and then transporting them to the liver and skeletal muscle tissue. Then, fatty acids can activate PKC, which may markedly impair insulin signal pathway to cause hepatic and skeletal muscle insulin resistance. IR, insulin resistance; DNL, de novo lipogenesis; DAG, diacylglycerol; IRS, insulin receptor substrate; PKC, protein kinase C; ChREBP, carbohydrate responsive element-binding protein; ACC, acetyl-CoA carboxylase; GLUT, glucose transporter.

Text mining of the figure suggests these Mus musculus genes: Irs1, Irs2, Acc, pc, pk
